iCHOv1_DG44: Methylglyoxal Metabolism
Organism: Cricetulus griseus
6 reactions and 6 genes.
The model file names no subsystems; reactions are grouped by the subsystem or pathway that their identifiers have in BiGG, VMH, KEGG or MetaCyc, so a group may be only a fragment of its pathway.

1. Methylglyoxal synthase, EC 4.2.3.3
   Dihydroxyacetone phosphate => Methylglyoxal + Phosphate  (cytosol)
   Genes: none (spontaneous)

2. D-Lactaldehyde:NAD+ 1-oxidoreductase, EC 1.1.1.79, 1.1.1.78
   H+ + Methylglyoxal + Nicotinamide adenine dinucleotide - reduced => D-Lactaldehyde + Nicotinamide adenine dinucleotide  (cytosol)
   Genes: Akr1b1

3. Lacaldehyde reductase (R-propane-1,2-diol forming), EC 1.1.1.77
   H+ + D-Lactaldehyde + Nicotinamide adenine dinucleotide - reduced => (R)-Propane-1,2-diol + Nicotinamide adenine dinucleotide  (cytosol)
   Genes: Akr1b1

4. Aldose reductase (methylglyoxal), EC 1.1.1.-
   H+ + Methylglyoxal + Nicotinamide adenine dinucleotide phosphate - reduced => Acetol cytosol + Nicotinamide adenine dinucleotide phosphate  (cytosol)
   Genes: LOC100751755 or Akr1b1 or Akr1a1

5. Lactoylglutathione lyase, EC 4.4.1.5
   Reduced glutathione + Methylglyoxal => (R)-S-Lactoylglutathione  (cytosol)
   Genes: Glo1

6. Hydroxyacylglutathione hydrolase, EC 3.1.2.6
   H2O + (R)-S-Lactoylglutathione => Reduced glutathione + H+ + D-Lactate  (cytosol)
   Genes: Hagh or Haghl